Organism: Clavispora lusitaniae (strain ATCC 42720) (Yeast) (Candida lusitaniae)

Sub-pathway: ergosterol from zymosterol
Step 1 of 5: Sterol 24-C-methyltransferase, gene ERG6, UniProt Q875K1, EC 2.1.1.41
  zymosterol + S-adenosyl-L-methionine = fecosterol + S-adenosyl-L-homocysteine + H(+) [RHEA:21128]
  Function: Catalyzes the methyl transfer from S-adenosyl-methionine to the C-24 of zymosterol to form fecosterol.

Pathway: ergosterol biosynthesis (steroid metabolism) in Clavispora lusitaniae (strain ATCC 42720) (Yeast) (Candida lusitaniae).
